A lipid-related gene of Rattus norvegicus (LIPID MAPS Proteome Database).

Summary: mineralocorticoid receptor; involved in renal sodium and water regulation [RGD, Feb 2006]
Function: Receptor for both mineralocorticoids (MC) such as aldosterone and glucocorticoids (GC) such as corticosterone or cortisol. Binds to mineralocorticoid response elements (MRE) and transactivates target genes. The effect of MC is to increase ion and water transport and thus raise extracellular fluid volume and blood pressure and lower potassium levels.
Ptm: Phosphorylated
Similarity: Belongs to the nuclear hormone receptor family. NR3 subfamily
Similarity: Contains 1 nuclear receptor DNA-binding domain
Subcellular Location: Cytoplasm . Nucleus . Endoplasmic reticulum membrane {ECO:0000250}; Peripheral membrane protein . Note=Cytoplasmic and nuclear in the absence of ligand; nuclear after ligand-binding. When bound to HSD11B2, it is found associated with the endoplasmic reticulum membrane (By similarity)
Subunit: Heteromultimeric cytoplasmic complex with HSP90, HSP70, and FKBP4, in the absence of ligand. After ligand binding, it translocates to the nucleus and binds to DNA as a homodimer and as a heterodimer with NR3C1. Binds the coactivator NCOA2. May interact with HSD11B2 in the absence of ligand. Binds the coactivators NCOA1, TIF1 and NRIP1 (By similarity)
Tissue Specificity: Detected in liver, brain, heart, kidney, colon, aorta, hippocampus, hypothalamus and adrenal fasciculata
KEGG pathways: Aldosterone-regulated sodium reabsorption
GO function: double-stranded DNA binding (IDA); hormone binding (IDA); mineralocorticoid receptor activity (IDA); protein heterodimerization activity (IDA); protein homodimerization activity (IDA); sequence-specific DNA binding (IDA); sequence-specific DNA binding transcription factor activity (IMP); steroid binding (IDA); steroid hormone receptor activity (IMP); zinc ion binding (IEA)
GO process: mineralocorticoid receptor signaling pathway (IMP); regulation of cell proliferation (IDA)
GO component: cytoplasm (IDA); endoplasmic reticulum (IEA); membrane (IEA); nucleus (IDA)
Domains: Nuclear hormone receptor, ligand-binding; Nuclear hormone receptor, ligand-binding, core; Zinc finger, NHR/GATA-type; Zinc finger, nuclear hormone receptor-type

Name of this entry: Nr3c2, nuclear receptor subfamily 3, group C, member 2 (Rattus norvegicus).